Possible Homo sapiens genes, matched automatically to the figure's text: TCF23, WDTC1

Caption: Schematic representation of the presumptive NAD+/NADH recycling mechanism adopted by strictly heterofermentative lactobacilli. Heterofermentative metabolism via the pentose-phosphate pathway generates 1 mol of ATP when acetyl phosphate (acetyl-P) is used as the electron acceptor to synthesize ethanol (A) or 2 mol of ATP in the presence of other electron acceptors (B), which enables additional ATP synthesis through the conversion of acetyl phosphate to acetate. Alternative electron acceptors suggested by this study are caffeic, p-coumaric, and ferulic acids, which may be reduced to dihydrocaffeic, phloretic, and dihydroferulic acids, respectively. glucose-6-P, glucose-6-phosphate; glyceraldehyde-3-P, glyceraldehyde-3-phosphate.
Paper: Hydroxycinnamic Acids Used as External Acceptors of Electrons: an Energetic Advantage for Strictly Heterofermentative Lactic Acid Bacteria. Pasquale Filannino, et al. Appl Environ Microbiol. 2014 Dec;80(24):7574-7582. PMC4249242, F3
Pathway figure: Schematic representation of the presumptive NAD+/NADH recycling mechanism adopted by strictly heterofermentative lactobacilli
